MNXR109711: R05609

Reaction: cyclohexa-2,5-diene-1-carbonyl-CoA = cyclohexa-1,5-diene-1-carbonyl-CoA + 4 H(+)
Mass and charge balanced.
Compounds:
- cyclohexa-2,5-diene-1-carbonyl-CoA (MNXM11231; chebi:27610), C28H42N7O17P3S, charge 0, SMILES CC(C)(COP(=O)(O)OP(=O)(O)OC[C@H]1O[C@@H](N2C=NC3=C2N=CN=C3N)[C@H](O)[C@@H]1OP(=O)(O)O)[C@@H](O)C(=O)NCCC(=O)NCCSC(=O)C1C=CCC=C1
- cyclohexa-1,5-diene-1-carbonyl-CoA (MNXM1657; chebi:57374), C28H38N7O17P3S, charge -4, SMILES CC(C)(COP(=O)([O-])OP(=O)([O-])OC[C@H]1O[C@@H](N2C=NC3=C2N=CN=C3N)[C@H](O)[C@@H]1OP(=O)([O-])[O-])[C@@H](O)C(=O)NCCC(=O)NCCSC(=O)C1=CCCC=C1
- H(+) (MNXM1; mnx:PROTON), H, charge 1, SMILES [H+]

The same reaction in each source database:
- KEGG R05609: Cyclohexa-1,5-diene-1-carbonyl-CoA <=> Cyclohexa-2,5-diene-1-carbonyl-CoA
- ModelSEED rxn03888 (R05609): Cyclohexa-1,5-dienecarbonyl-CoA = Cyclohex-2,5-diene-1-carboxyl-CoA
